Reaction: delphinidin 3-O-rutinoside-7-O-(6-O-(4-O-(glucosyl)-oxybenzoyl)-glucoside) + 1-O-(4-hydroxybenzoyl)-beta-D-glucose = violdelphin + D-glucose
Mass and charge balanced.
Compounds:
- delphinidin 3-O-rutinoside-7-O-(6-O-(4-O-(glucosyl)-oxybenzoyl)-glucoside) (MNXM1106805; metacycM:CPD-16560), C46H54O28, charge 0, SMILES C[C@@H]1O[C@@H](OC[C@H]2O[C@@H](OC3=CC4=C([O-])C=C(O[C@@H]5O[C@H](COC(=O)C6=CC=C(O[C@@H]7O[C@H](CO)[C@@H](O)[C@H](O)[C@H]7O)C=C6)[C@@H](O)[C@H](O)[C@H]5O)C=C4[O+]=C3C3=CC(O)=C(O)C(O)=C3)[C@H](O)[C@@H](O)[C@@H]2O)[C@H](O)[C@H](O)[C@H]1O
- 1-O-(4-hydroxybenzoyl)-beta-D-glucose (MNXM146047; chebi:145301), C13H16O8, charge 0, SMILES O=C(O[C@@H]1O[C@H](CO)[C@@H](O)[C@H](O)[C@H]1O)C1=CC=C(O)C=C1
- violdelphin (MNXM1108535; metacycM:CPD-16561), C53H58O30, charge 0, SMILES C[C@@H]1O[C@@H](OC[C@H]2O[C@@H](OC3=CC4=C([O-])C=C(O[C@@H]5O[C@H](COC(=O)C6=CC=C(O[C@@H]7O[C@H](COC(=O)C8=CC=C(O)C=C8)[C@@H](O)[C@H](O)[C@H]7O)C=C6)[C@@H](O)[C@H](O)[C@H]5O)C=C4[O+]=C3C3=CC(O)=C(O)C(O)=C3)[C@H](O)[C@@H](O)[C@@H]2O)[C@H](O)[C@H](O)[C@H]1O
- D-glucose (MNXM1364061; chebi:4167), C6H12O6, charge 0, SMILES OC[C@H]1OC(O)[C@H](O)[C@@H](O)[C@@H]1O

The same reaction in each source database:
- MetaCyc: delphinidin 3-O-rutinoside-7-O-(6-O-(4-O-(glucosyl)-oxybenzoyl)-glucoside) + 1-O-4-hydroxybenzoyl-beta-D-glucose => violdelphin + D-glucopyranose

Names: delphinidin 3-O-rutinoside-7-O-(6-O-(4-O-(glucosyl)-oxybenzoyl)-glucoside acyltransferase
EC numbers: 2.3.1
Source identifiers: MetaCyc RXN-15354
MetaNetX MNXR191597
